Zaleplon Drug Metabolism Action Pathway (SMP0143392, PW145060)

Organism: Homo sapiens
Category: Drug Action

Compounds and other labels in the diagram
Zaleplon